Biomass Pathway in Kluyveromyces lactis NRRL Y-1140
Subsystem of OptFlux repository model iOD907, a genome-scale metabolic model of Kluyveromyces lactis NRRL Y-1140. It holds 5 reactions and 2 genes.

reaction | equation | compartment | EC | gene rule | PMID
Protein Entity (Glycine+L-Alanine+L-Arginine+L-Asparagine+L-Aspartate+L-Cysteine+L-Glutamate+L-Glutamine+L-Histidine+L-Isoleucine+L-Leucine+L-Lysine+L-Methionine+L-Phenylalanine+L-Proline+L-Serine+L-Threonine+L-Tryptophan+L-Tyrosine+L-Valine=>Protein) | 0.178372 C00041 L-Alanine + 0.197609 C00188 L-Threonine + 0.334134 C00123 L-Leucine + 0.039672 C00078 L-Tryptophan + 0.120419 C00082 L-Tyrosine + 0.146954 C00064 L-Glutamine + 0.191312 C00152 L-Asparagine + 0.144895 C00148 L-Proline + 0.072979 C00073 L-Methionine + 0.15474 C00037 Glycine + 0.218365 C00407 L-Isoleucine + 0.291914 C00065 L-Serine + 0.210275 C00049 L-Aspartate + 0.041981 C00097 L-Cysteine + 0.07716 C00135 L-Histidine + 0.202821 C00183 L-Valine + 0.245373 C00047 L-Lysine + 0.155864 C00079 L-Phenylalanine + 0.235808 C00025 L-Glutamate + 0.154859 C00062 L-Arginine → C00017 Protein C2H4NO2R(C2H2NOR)n | cytoplasmic | - | - | -
Biomass (BiomassEquation) | 5.3e-05 C01194 1-Phosphatidyl-D-myo-inositol [cytoplasmic] + 59.276 C00001 H2O [cytoplasmic] + 1e-06 C00051 Glutathione [cytoplasmic] + 1e-06 C00032 Heme [mitochondrial] + 4.5e-05 C00350 Phosphatidylethanolamine [cytoplasmic] + 6e-06 C00157 Phosphatidylcholine [cytoplasmic] + 0.0234 C01083 alpha,alpha-Trehalose [cytoplasmic] + 0.00099 C00255 Riboflavin [cytoplasmic] + 0.0015 C05437 Zymosterol [cytoplasmic] + 1e-06 C00003 NAD+ [cytoplasmic] + 1e-06 C00101 Tetrahydrofolate [cytoplasmic] + 1e-06 C00575_3',5'-Cyclic AMP_C10H12N5O6P [cytoplasmic] + 6.6e-05 C00422 Triacylglycerol [cytoplasmic] + 1e-06 C00016 FAD [cytoplasmic] + 1.7e-05 C02737 Phosphatidylserine [cytoplasmic] + 1e-06 C03028_Thiamin triphosphate_C12H20N4O10P3S [cytoplasmic] + 1e-06 C00461 Chitin (C8H13NO5)n [cytoplasmic] + 1e-06 C00010 CoA [cytoplasmic] + 0.0007 C01694 Ergosterol [cytoplasmic] + 6e-06 C00416 Phosphatidate [cytoplasmic] + 0.02 C00059 Sulfate [cytoplasmic] + 59.276 C00002 ATP [cytoplasmic] + 0.5185 C00718 Amylose (C6H10O5)n [cytoplasmic] + 0.570048 C00464_Mannan [cytoplasmic] + 1.3744 C00965 1,3-beta-D-Glucan (C6H10O5)n [cytoplasmic] + C00017 Protein C2H4NO2R(C2H2NOR)n [cytoplasmic] + 0.003752 C00360 dAMP [cytoplasmic] + 0.002367 C00362 dGMP [cytoplasmic] + 0.002374 C00239 dCMP [cytoplasmic] + 0.003752 C00364 dTMP [cytoplasmic] + 0.0454 C00144 GMP [cytoplasmic] + 0.0536 C00020 AMP [cytoplasmic] + 0.0339 C00055 CMP [cytoplasmic] + 0.0524 C00105 UMP [cytoplasmic] → 59.305 C00009 Orthophosphate [cytoplasmic] + Biomass_Biomass [extracellular] + 59.276 C00008 ADP [cytoplasmic] | several | - | - | -
Fatty Acid Entity (0.03DecanoicAcid+0.07DodecanoicAcid+0.33TetradecanoicAcid+0.33HexadecanoicAcid+0.21HexadecenoicAcid+0.06OctadecanoicAcid+0.3OctadecenoicAcid) | 0.06 C02679_Dodecanoic acid_C12H24O2 + 0.05 C01530_Octadecanoic acid_C18H36O2 + 0.27 C00249_Hexadecanoic acid_C16H32O2 + 0.17 C08362_(9Z)-Hexadecenoic acid_C16H30O2 + 0.24 C00712_(9Z)-Octadecenoic acid_C18H34O2 + 0.1 C06424_Tetradecanoic acid_C14H28O2 + 0.09 C01595 Linoleate + 0.02 C01571_Decanoic acid_C10H20O2 → C00162_Fatty acid_CHO2R | cytoplasmic | - | - | -
R00390 C3 Acyl-CoA FA (ATP+FattyAcid+CoA<=>AMP+Diphosphate+Acyl-CoA) | C00010 CoA + C00002 ATP + C00162_Fatty acid_CHO2R ⇌ C00013 Diphosphate + C00020 AMP + C00040 Acyl-CoA | cytoplasmic | 6.2.1.3 | FAA1_KLULA_KLLA0B12936g or FAA2_KLULA_KLLA0B11572g | -
ATP Maintenance (ATP+H2O=>ADP+Pi+H+) | C00001 H2O + C00002 ATP → C00009 Orthophosphate + C00008 ADP | cytoplasmic | - | - | -